tyrosine phenol-lyase (EC 4.1.99.2): catalytic mechanism

Tyrosine phenol-lyases (EC:4.1.99.2) (beta-tyrosinase), are pyridoxal-phosphate enzymes belonging to the beta-eliminating lyase family. They catalyse the reversible cleavage of the Cβ–Cγ bond of L-Tyr to produce phenol, ammonium, and pyruvate.
Reference protein: Tyrosine phenol-lyase, tpl (P31013) of Citrobacter freundii
Reaction: water (CHEBI:15377) + L-tyrosine zwitterion (CHEBI:58315) => pyruvate (CHEBI:15361) + phenol (CHEBI:15882) + ammonium (CHEBI:28938)

Mechanism proposal 1 (rating 3 of 3): The tyrosine substrate initiates the first transaldimination reaction to displace the Lys257. Lysine then abstracts a proton from the substrate with PLP acting as an electron sink. A second proton transfer occurs (with Tyr71B) which activates the phenol moiety for elimination, which occurs next. The resulting 2-aminoprop-2-enoate product is released by a second transaldimination. 2-aminoprop-2-enoate then undergoes tautomerisation and subsequent hydrolysis, most likely outside the active site.
Step 1. In the first step of the initial transaldimination reaction the substrate tyrosine initiates a nucleophilic attack on the PLP cofactor.
Step 2. In the final step of the transaldimination Lys257 is eliminated from the PLP cofactor.
Step 3. Lys257 abstracts a proton from the covalently bound intermediate, which initiates a double bond rearrangement in which PLP acts as an electron sink.
Step 4. A highly unstable quinoid species is formed by deprotonation of Tyr71B.
Step 5. The PLP cofactor initiates a double bond rearrangement that results in the elimination of the phenol group.
Step 6. Tyr71B abstracts a proton from Lys257A, activating it for the reverse transaldimination reaction.
Step 7. Lys257A initiates a nucleophilic attack on the PLP cofactor in the first step of the final transaldimination reaction.
Step 8. Lys257A eliminates the 2-aminoprop-2-enoate enzyme product.
Step 9. It is likely that the rest of the mechanism occurs outside of the active site. The product undergoes tautomerisation.
Step 10. Water initiates a nucleophilic attack on the imine carbon.
Step 11. The final products are formed by an intramolecular elimination.
Chemical components: bimolecular nucleophilic addition, enzyme-substrate complex formation, native state of cofactor regenerated, overall product formed, native state of enzyme regenerated, enzyme-substrate complex cleavage, unimolecular elimination by the conjugate base, tautomerisation (not keto-enol), overall reactant used, schiff base formed, reaction occurs outside the enzyme, proton transfer, intramolecular elimination
References: The crystal structure of Citrobacter freundii tyrosine phenol-lyase complexed with 3-(4'-hydroxyphenyl)propionic acid, together with site-directed mutagenesis and kinetic analysis, demonstrates that arginine 381 is required for substrate specificity. (PMID:9174368); Citrobacter freundii tyrosine phenol-lyase: the role of asparagine 185 in modulating enzyme function through stabilization of a quinonoid intermediate (PMID:10775663); Insights into the catalytic mechanism of tyrosine phenol-lyase from X-ray structures of quinonoid intermediates. (PMID:18715865); Crystallographic Snapshots of Tyrosine Phenol-lyase Show That Substrate Strain Plays a Role in C–C Bond Cleavage (PMID:21899319); Structures of apo- and holo-tyrosine phenol-lyase reveal a catalytically critical closed conformation and suggest a mechanism for activation by K+ ions. (PMID:16768450)

Catalytic residues:
- Phe448 (Phe448 in PDB 2tpl chain A, CATH 3.90.1150.10): electrostatic stabiliser, ground state destabiliser
- Tyr71 (Tyr71 in PDB 2tpl chain B, CATH 3.40.640.10): proton acceptor, proton donor
- Lys257 (Lys257 in PDB 2tpl chain A, CATH 3.40.640.10), Llp: covalently attached, electron pair acceptor, electron pair donor, nucleofuge, nucleophile, proton acceptor, proton donor
- Thr124 (Thr124 in PDB 2tpl chain A, CATH 3.40.640.10): electrostatic stabiliser
- Phe123 (Phe123 in PDB 2tpl chain A, CATH 3.40.640.10): steric role
- Asp214 (Asp214 in PDB 2tpl chain A, CATH 3.40.640.10): electrostatic stabiliser
- Arg381 (Arg381 in PDB 2tpl chain A, CATH 3.90.1150.10): electrostatic stabiliser
